# nuclear receptor subfamily 1 group D member 3
KEGG ortholog K08701
Symbol: NR1D3

## Functional classification
- KEGG Orthology (KO) > Brite Hierarchies > Protein families: genetic information processing > Transcription factors
- KEGG Orthology (KO) > Brite Hierarchies > Protein families: signaling and cellular processes > Nuclear receptors
- Transcription factors > Eukaryotic type > Zinc finger > Cys4 thyroid hormone receptor-like
- Nuclear receptors > 1. Thyroid hormone like > 1D. Rev-Erb

## Genes in model organisms
- Drosophila melanogaster (fruit fly): Eip78C, Eip75B
- Caenorhabditis elegans (nematode): nhr-23

## References
- Feigl G et al. A member of the steroid hormone receptor gene family is expressed in the 20-OH-ecdysone inducible puff 75B in Drosophila melanogaster. Nucleic Acids Res 17:7167-78 (1989) PMID:2508058
